Identification, Biological Activities and Biosynthetic Pathway of Dendrobium Alkaloids
Identification, Biological Activities and Biosynthetic Pathway of Dendrobium Alkaloids. Zongmin Mou, et al. Front Pharmacol. 2021;12:605994. PMC8096351, F8

The potential biosynthetic pathway of dendrobine.

Possible Homo sapiens genes, matched automatically to the figure's text: COCH, KLHL27, MVK, MVD
Possible Mus musculus genes, matched automatically to the figure's text: Hc, oh, H20, Coch, Ipp, Mvk, Och, Hm, Mvd
